# The Glycoside-Pentoside-Hexuronide (GPH):Cation Symporter Family (TC 2.A.2)

Transporter Classification Database family. Class 2: Electrochemical Potential-driven Transporters; subclass 2.A: Porters (uniporters, symporters, antiporters). Superfamily: Major Facilitator (MFS) Superfamily. 49 transport systems.

2.A.2.1.1  Melibiose permease. Catalyzes the coupled stoichiometric symport of a galactoside with a cation (either Na+, Li+, or H+). Based on LacY, a 3-d model has been derived (Yousef and Guan, 2009).
  Example: MelB of E. coli (A7ZUZ0) [Gram-negative bacteria]
  Substrates: lithium(1+), sodium(1+), proton, melibiose
  Protein: A7ZUZ0 - Melibiose carrier protein - Escherichia coli O139:H28 (strain E24377A / ETEC) - 11 TMS - Cell inner membrane / Multi-pass membrane protein
  PMIDs: 18676672

2.A.2.1.2  Probable fucosyl-α-1,6-N-acetylglucosamine uptake porter, AlfD (next to and in an operon with a fucosidase (AlfA) specific for this disaccharide which is present in mammalian glycoproteins, glycolipids and milk (Rodríguez-Díaz et al. 2012).
  Example: Bacteria Bacillota AlfD of Lactobacillus casei
  Substrates: N-acetylglucosamine
  Protein: B3W8U5 - Putative melibiose permease II - Lactobacillus casei (strain BL23) - 12 TMS

2.A.2.1.3  Uncharacterized protein, probably a sugar:H+ symporter of 474 aas and 12 TMSs, YjmB, The gene was from a marine sediment metagenome.
  Example: Archaea Candidatus Lokiarchaeota YjmB of Lokiarchaeum sp. GC14_75
  Protein: KKK41257 - KKK41257.1 putative symporter YjmB - Lokiarchaeum sp. GC14_75 - 12 TMS

2.A.2.2.1  Lactose permease Gram-positive bacteria LacS of Streptococcus thermophilus
  Substrates: lactitol, alpha-lactose
  Protein: lacS (P23936) - Lactose permease - Streptococcus thermophilus - 13 TMS - Cell membrane / Multi-pass membrane protein
  PMIDs: 2644191, 1694527
  Pfam: PF00358

2.A.2.2.2  Raffinose permease Gram-positive bacteria RafP of Pediococcus pentosaceus
  Substrates: raffinose
  Protein: rafP (P43466) - Raffinose carrier protein - Pediococcus pentosaceus - 13 TMS - Cell membrane / Multi-pass membrane protein
  Pfam: PF07690, PF00358

2.A.2.2.3  Galactose permeaseGram-positive bacteriaGalP of Lactococcus lactis
  Substrates: D-galactose
  Protein: Q9X761 - GalP aka GALA - Lactococcus lactis - 12 TMS - Cell outer membrane / Multi-pass membrane protein
  PMIDs: 12533462
  Pfam: PF07690

2.A.2.3.1  Glucuronide permease (Liang et al., 2005)Gram-negative bacteria GusB of E. coli
  Substrates: beta-D-glucosiduronic acid
  Protein: uidB (P0CE45) - Glucuronide carrier protein - Escherichia coli (strain K12) - 11 TMS - Cell inner membrane / Multi-pass membrane protein
  PMIDs: 3534890, 15774881
  Pfam: PF07690

2.A.2.3.2  Pentoside permease Gram-positive bacteria XynC (YnaJ) of Bacillus subtilis
  Substrates: pentoside
  Protein: ynaJ (P94488) - Uncharacterized symporter YnaJ - Bacillus subtilis (strain 168) - 12 TMS - Cell membrane / Multi-pass membrane protein
  PMIDs: 9384377, 19383706
  Pfam: PF07690

2.A.2.3.3  Isoprimeverose (α-D xylopyrano- syl-(1,6)-D-glucopyranose) permease [xylose is not a substrate] (Heuberger et al., 2001) Gram-positive bacteria XylP of Lactobacillus pentosus
  Protein: xylP (P96792) - Isoprimeverose transporter - Lactiplantibacillus pentosus (Lactobacillus pentosus) - 11 TMS - Cell membrane / Multi-pass membrane protein
  PMIDs: 9573180
  Pfam: PF07690

2.A.2.3.4  Probable α-xyloside uptake permease, YicJ (Laikova et al., 2001)BacteriaYicJ of E. coli (P31435)
  Substrates: xyloside
  Protein: yicJ (P31435) - Inner membrane symporter YicJ - Escherichia coli (strain K12) - 10 TMS - Cell inner membrane / Multi-pass membrane protein
  PMIDs: 7686882, 9278503, 16738553, 15919996

2.A.2.3.5  Probable β-xyloside uptake permease, YagG (Laikova et al., 2001)BacteriaYagG of E. coli (P75683)
  Protein: yagG (P75683) - Putative glycoside/cation symporter YagG - Escherichia coli (strain K12) - 11 TMS - Cell inner membrane / Multi-pass membrane protein
  PMIDs: 9278503, 16738553
  Pfam: PF07690

2.A.2.3.6  The putative cellobiose porter, BglT
  Example: BglT of Shewanella amazonensis (A1S5F2) [Proteobacteria]
  Substrates: cellobiose
  Protein: A1S5F2 - Sugar (Glycoside-Pentoside-Hexuronide) transporter - shewanella amazonensis (strain atcc baa-1098 / sb2b) - 11 TMS - Cell membrane / Multi-pass membrane protein
  Pfam: PF07690

2.A.2.3.7  The putative arabinoside porter, AraT
  Example: AraT of Shewanella sp. MR-4 (Q0HIQ0) [Proteobacteria]
  Substrates: arabinoside
  Protein: Q0HIQ0 - Sugar (Glycoside-Pentoside-Hexuronide) transporter - shewanella sp. (strain mr-4) - 12 TMS - Cell membrane / Multi-pass membrane protein
  Pfam: PF07690

2.A.2.3.8  Probable sugar GPH permease, MFSD2A (543aas, 12 TMSs) (Plays a role in thermogenesis via β-adrenergic signaling)
  Example: MFSD2A of Homo sapiens (Q8NA29) [Animals]
  Substrates: sodium(1+), lysophosphatidylcholine, monoacylglycerol phosphate, long-chain fatty acid, all-cis-docosa-4,7,10,13,16,19-hexaenoic acid, all-cis-docosa-4,7,10,13,16,19-hexaenoic acid, unsaturated fatty acid, tunicamycin, S-adenosyl-L-methionine
  Protein: MFSD2A (Q8NA29) - Sodium-dependent lysophosphatidylcholine symporter 1 - Homo sapiens (Human) - 10 TMS - Endoplasmic reticulum membrane / Multi-pass membrane protein
  PMIDs: 12975309, 14702039, 15221005, 15498874, 16303743, 16710414, 15489334, 18694395
  Pfam: PF07690

2.A.2.3.9  Inner membrane symporter YihP
  Example: Bacteria Pseudomonadota YihP of E. coli
  Protein: yihP (P32137) - Putative 2,3-dihydroxypropane-1-sulfonate exporter - Escherichia coli (strain K12) - 12 TMS - Cell inner membrane / Multi-pass membrane protein
  PMIDs: 8346018, 9278503, 16738553, 15919996

2.A.2.3.10  Transmembrane protein 180 Eukaryota Metazoa, Chordata TMEM180 of Homo sapiens
  Protein: SLC68A1 (Q14CX5) - Solute carrier family 68 member 1 - Homo sapiens (Human) - 9 TMS - Membrane / Multi-pass membrane protein
  PMIDs: 15164054, 15489334, 14702039

2.A.2.3.11  Putative transporter
  Example: Eukaryota Euglenozoa Putative transporter of Trypanosoma cruzi
  Protein: Q4DWT9 - Putative uncharacterized protein - Trypanosoma cruzi (strain CL Brener) - 11 TMS

2.A.2.3.12  Putative sugar transporter
  Example: Bacteria Deinococcota TT_P0219 pf Thermus thermophilus
  Substrates: UDP-sugar
  Protein: Q745T8 - Hypothetical conserved protein - Thermus thermophilus (strain HB27 / ATCC BAA-163 / DSM 7039) - 9 TMS

2.A.2.3.13  Probable sugar transporting MFS-2 symporter of 444 aas and 12 TMSs.
  Example: Archaea Candidatus Thorarchaeota MFS carrier of Candidatus Thorarchaeota archaeon
  Protein: OLS28251 - OLS28251.1 Inner membrane symporter YihP - Candidatus Thorarchaeota archaeon AB_25 - 12 TMS

2.A.2.3.14  Probable sugar:cation symporter, MFSD13A or TMEM180, with 517 aas and 12 TMSs with the N- and C-termini reported to be exposed extracellularly (Anzai and Matsumura 2019). It has anti-tumor activity (Yasunaga et al. 2019) and is highly expressed in colorectal cancer (CRC) (Anzai et al. 2021; Shiraishi et al. 2021). It is also a schizophrenia risk factor (Wang et al. 2021).
  Example: Eukaryota Metazoa, Chordata TMEM180 of Homo sapiens
  Protein: SLC68A1 (Q14CX5) - Solute carrier family 68 member 1 - Homo sapiens (Human) - 9 TMS - Membrane / Multi-pass membrane protein
  PMIDs: 15164054, 15489334, 14702039

2.A.2.3.15  Probable sulfoquinovose importer of 467 aas and 12 TMSs (Denger et al. 2014). Sulphoquinovose (SQ, 6-deoxy-6-sulphoglucose) is the polar headgroup of the plant sulpholipid in the photosynthetic membranes of all higher plants, mosses, ferns, algae, most photosynthetic bacteria, and some non-photosynthetic bacteria. It is part of the surface layer of some Archaea. The estimated annual production of SQ is 10,000,000,000 tonnes (10 petagrams) (Denger et al. 2014).
  Example: Bacteria Pseudomonadota Sulfoquinovose importer of E. coli
  Substrates: 6-sulfoquinovose
  Protein: yihO (P32136) - Putative sulfoquinovose importer - Escherichia coli (strain K12) - 12 TMS - Cell inner membrane / Multi-pass membrane protein

2.A.2.3.16  MfsD2B or SLC59A2 protein of 504 aas and 12 TMSs (). It is a cation-dependent lipid transporter that specifically mediates export of sphingosine-1-phosphate from red blood cells and platelets (Vu et al. 2017). Sphingosine-1-phosphate is a signaling sphingolipid, and its export from red blood cells into in the plasma is required for red blood cell morphology. It does not transport lysophosphatidylcholine (LPC).
  Example: Eukaryota Metazoa, Chordata MfsD2B of Homo sapiens
  Substrates: sphingosine 1-phosphate
  Protein: MFSD2B (A6NFX1) - Sphingosine-1-phosphate transporter MFSD2B - Homo sapiens (Human) - 12 TMS - Cell membrane / Multi-pass membrane protein

2.A.2.3.17  Putative sugar: cation symporter, GPH, of 548 aas and 12 TMSs in a 6 + 6 TMS arrangement (Wunderlich 2022).
  Example: Eukaryota Apicomplexa GPH of Plasmodium falciparum
  Protein: PF3D7_0529200 (Q8I3H5) - Sugar transporter, putative - Plasmodium falciparum (isolate 3D7) - 11 TMS

2.A.2.3.18  Transporter of the MFS superfamily, HAP12, of 589 aas and 12 TMSs. The Major Facilitator Superfamily transporter HAP12 is critical for Toxoplasma gondii survival and virulence (Chen et al. 2025).
  Example: Apicomplexa HAP12 of Toxoplasma gondii
  Protein: EPR62175.1 - transporter, major facilitator family protein - Toxoplasma gondii GT1 - 12 TMS

2.A.2.4.1  Sucrose:H+ symporter, Suc1 (provides osmotic driving force for anther dehiscence, pollen germination and pollen tube growth; also transports other glucosides such as maltose and ?- and ?-phenylglucosides. Km (sucrose)= 0.5 mM. (Stadler et al., 1999)).Plants Suc1 of Arabidopsis thaliana
  Substrates: sucrose
  Protein: SUC1 (Q39232) - Sucrose transport protein SUC1 - Arabidopsis thaliana (Mouse-ear cress) - 12 TMS - Cell membrane / Multi-pass membrane protein
  PMIDs: 7920705, 11130712, 14593172, 9307438, 9671798, 10476074, 11673631, 15215502, 17586839
  Pfam: PF00083

2.A.2.4.2  Phloem-localized sucrose:H+ symporter, Sut1 (mediates sucrose uptake or efflux dependent on the sucrose gradient and the pmf; Carpaneto et al., 2005)PlantsSut1 of Zea mays (BAA83501)
  Substrates: hydron, sucrose
  Protein: Q9SXM0 - Sucrose Transporter - Zea mays (Maize) - 12 TMS - Mitochondrion membrane / Single-pass membrane protein
  PMIDs: 10589520

2.A.2.4.3  Sucrose:H+ symporter, Suc3 (expressed in cells adjacent to the vascular tissue and in a carpel cell layer) Km (sucrose)= 1.9 mM; maltose is a competitor (Meyer et al., 2000). PlantsSuc3 of Arabidopsis thaliana (O80605)
  Substrates: hydron, sucrose
  Protein: SUC3 (O80605) - Sucrose transport protein SUC3 - Arabidopsis thaliana (Mouse-ear cress) - 12 TMS - Cell membrane / Multi-pass membrane protein
  PMIDs: 11135120, 10617197, 10899981, 12689351, 14739351
  Pfam: PF07690

2.A.2.4.4  The brain proton:associated sugar (glucose) transporter, PAST-A (Shimokawa et al., 2002)Animals PAST-A of Rattus norvegicus (Q8K4S3)
  Substrates: glucose
  Protein: Slc45a1 (Q8K4S3) - Proton-associated sugar transporter A - Rattus norvegicus (Rat) - 12 TMS - Membrane / Multi-pass membrane protein
  PMIDs: 12417639
  Pfam: PF07690

2.A.2.4.5  The proton:sucrose uptake symporter, Sut1 (Zhang & Turgeon et al., 2009).
  Example: Eukaryota Viridiplantae, Streptophyta Sut1 of Verbascum phoeniceum (D1GC38)
  Substrates: hydron, sucrose
  Protein: D1GC38 - Sucrose transporter 1 - Verbascum phoeniceum - 12 TMS
  PMIDs: 19846784
  Pfam: PF00083

2.A.2.4.6  Vacuolar sucrose;H+ symporter, Suc4, catalyzes sucrose export from vacuoles (Schulz et al., 2011). The interactome of the sucrose transporter, StSUT4, in potato is connected to ethylene and calcium signaling (Garg et al. 2022).
  Example: Eukaryota Viridiplantae, Streptophyta Suc4 of Arabidopsis thaliana (Q9FE59)
  Substrates: hydron, sucrose
  Protein: SUC4 (Q9FE59) - Sucrose transport protein SUC4 - Arabidopsis thaliana (Mouse-ear cress) - 12 TMS - Cell membrane / Multi-pass membrane protein
  PMIDs: 10948254, 11130712, 14593172, 12689351, 12529515
  Pfam: PF07690

2.A.2.4.7  Solute carrier family 45, member 4, SLC45A4. Transports sucrose by a proton symport mechanism. Found ubiquitously throughout the tissues of the body (Bartölke et al. 2014).
  Example: Eukaryota Metazoa, Chordata SLC45A4 of Homo sapiens
  Substrates: putrescine, sucrose
  Protein: SLC45A4 (Q5BKX6) - Polyamine-transporter SLC45A4 - Homo sapiens (Human) - 12 TMS - Membrane / Multi-pass membrane protein
  PMIDs: 14702039, 16421571, 15489334, 10574461, 18669648

2.A.2.4.8  solute carrier family 45, member 3, Slc45A3. Sucrose:proton symporter associated with prostate cancer and myelination (Bartölke et al. 2014). Four members of the SLC45 family, SLC45A1-SLC45A4, were differentially expressed in melanoma, but only SLC45A2 and SLC45A3 had prognostic guiding values (Xie et al. 2021).
  Example: Eukaryota Metazoa, Chordata SLC45A3 of Homo sapiens
  Substrates: sucrose
  Protein: SLC45A3 (Q96JT2) - Solute carrier family 45 member 3 - Homo sapiens (Human) - 12 TMS - Membrane / Multi-pass membrane protein
  PMIDs: 11245466, 15489334, 14997204
  Pfam: PF07690

2.A.2.4.9  Solute carrier family 45, member 2, Slc45A2, also called melanocyte-restricted antigen or melanoma antigen, PatP or Aim1. Transports sucrose, glucose and fructose with protons, possibly into vesicular structures that contain melanin (Vitavska et al. 2018). Found in skin and hair; involved in pigmentation (Bartölke et al. 2014). Defects give rise to oculocutaneous albinism (Meyer et al. 2011). One such mutation in dogs, G493D in TMS 11, gives rise to albinisms (Wijesena and Schmutz 2015). OCA type IV (OCA4, OMIM) develops due to homozygous or compound heterozygous mutations in the solute carrier family 45, member 2 (SLC45A2) gene, and many mutations in this human gene have been identified (Inagaki et al. 2006; Tóth et al. 2017). It interacts with 14-3-3 proteins (see TC# 8.A.98). Multiple pathogenic variants in SLC45A2 give rise to oculocutaneous albinism (Lewis and Girisha 2019). Reviewed by Wiriyasermkul et al. 2020. Four members of the SLC45 family, SLC45A1-SLC45A4, were differentially expressed in melanoma, but only SLC45A2 and SLC45A3 had prognostic guiding values (Xie et al. 2021).
  Example: Eukaryota Metazoa, Chordata SLC45A2 of Homo sapiens
  Substrates: sucrose, glucose, fructose
  Protein: SLC45A2 (Q9UMX9) - Membrane-associated transporter protein - Homo sapiens (Human) - 12 TMS - Melanosome membrane / Multi-pass membrane protein
  PMIDs: 11221837, 15372022, 15489334, 17081065, 11574907, 14961451, 14722913, 15455243, 15656822, 15714523, 17044855, 17999355, 17768386

2.A.2.4.10  Proton:glucose symporter A; proton-associated sugar transporter A (PAST-A) (present in brain and deleted in neuroblastoma 5 (DNb-5). Solute carrier family 45 member 1, SLC45A1 (Bartölke et al. 2014).
  Example: Eukaryota Metazoa, Chordata SLC45A1 of Homo sapiens
  Substrates: glucose
  Protein: SLC45A1 (Q9Y2W3) - Proton-associated sugar transporter A - Homo sapiens (Human) - 12 TMS - Membrane / Multi-pass membrane protein
  PMIDs: 16710414, 10729226
  Pfam: PF07690

2.A.2.4.11  Sucrose transport protein SUT5 (Sucrose permease 5) (Sucrose transporter 5) (OsSUT5) (Sucrose-proton symporter 5). Sucrose transporter proteins (SUTs) play roles in the phloem loading and unloading of sucrose. The SUT gene family was identified in four Solanaceae species (Capsicum annuum, Solanum lycopersicum, S. melongena, and S. tuberosum) and 14 other plant species ranging from lower and higher plants. The analysis was performed by integration of chromosomal distribution, gene structure, conserved motifs, evolutionary relationship and expression profiles during pepper growth under stresses (Chen et al. 2022).
  Example: Eukaryota Viridiplantae, Streptophyta SUT5 of Oryza sativa subsp. japonica
  Substrates: sucrose
  Protein: SUT5 (Q69JW3) - Sucrose transport protein SUT5 - Oryza sativa subsp. japonica (Rice) - 12 TMS - Cell membrane / Multi-pass membrane protein
  PMIDs: 12668768, 18666953, 16100779, 18089549, 12869764, 19965875

2.A.2.4.12  Sucrose:H+ symporter, SUC5. Also transports biotin and possibly maltose (Pommerrenig et al. 2012).
  Example: Eukaryota Viridiplantae, Streptophyta SUC5 of Arabidopsis thaliana
  Protein: SUC5 (Q9C8X2) - Sucrose transport protein SUC5 - Arabidopsis thaliana (Mouse-ear cress) - 12 TMS - Cell membrane / Multi-pass membrane protein

2.A.2.4.13  Scratch, orthologue 1, SCRT; SLC45A2; transports sucrose into pigment-containing vesicles or granules. Mutations give rise to oculocutaneous albinism (Meyer et al. 2011).
  Example: Eukaryota Metazoa, Arthropoda SCRT of Drosophila melanogaster
  Substrates: sucrose
  Protein: Slc45-1 (Q9VSV1) - LP09277p - Drosophila melanogaster (Fruit fly) - 12 TMS

2.A.2.4.14  Melanocyte-specific antigen or melanoma antigen, MatP, Slc45a2, Aim-1, AIM1, at the mouse underwhite locus. Regulated by a melanocyte-specific transcription factor essential for pigmentation, MITF (Du and Fisher 2002). Mutations in MatP in humans cause oculocutaneous albinism type IV (OCA4), an autosomal recessive inherited disorder which is characterized by reduced biosynthesis of melanin pigmentation in skin, hair and eyes. The MATP protein consists of 530 amino acids which contains 12 TMSs (Kamaraj and Purohit 2016). The D93N mutation causes oculocutaneous albinism 4 (OCA4), and the L374F mutatioin correlates with light pigmentation in European populations. Corresponding mutations were produced in the related and well-characterized sucrose transporter from rice, OsSUT1, and transport activity was measured by heterologous expression in Xenopus laevis oocytes and 14C-sucrose uptake in yeast. The D93N mutant had completly lost transport activity while the L374F mutant showed a 90% decrease in transport activity, although the substrate affinity was unaffected (Kamaraj and Purohit 2016). Mutations in MATP protein showed loss of stability and became more flexible, which alter its structural conformation and function (Kamaraj and Purohit 2016).
  Example: Eukaryota Metazoa, Chordata Aim1 of Mus musculus
  Substrates: sucrose
  Protein: Slc45a2 (P58355) - Membrane-associated transporter protein - Mus musculus (Mouse) - 12 TMS - Melanosome membrane / Multi-pass membrane protein

2.A.2.4.15  Putative glycoside transporter of 401 aas and 12 TMSs.
  Example: Eukaryota Evosea UP of Entamoeba histolytica
  Protein: C4LSD6 - Transporter, major facilitator family - Entamoeba histolytica - 12 TMS

2.A.2.4.16  Maltose/sucrose H+:symporter, Sut1 (maltose, Km = 6 μM; sucrose, Km = 36 μM) of 553 aas and 12 TMSs in a 4 + 2 + 2 + 4 TMS arrangement (Reinders and Ward 2001). Thus, unlike S. cerevisiae, S. pombe utilizes maltose transporters derived from a protein from an ancestor of the plant SUTs.
  Example: Eukaryota Fungi, Ascomycota Sut1 of Schizosaccharomyces pombe
  Protein: sut1 (O14091) - General alpha-glucoside permease - Schizosaccharomyces pombe (strain 972 / ATCC 24843) (Fission yeast) - 12 TMS - Membrane / Multi-pass membrane protein
  PMIDs: 11859360, 10759889, 11136464

2.A.2.4.17  High affinity sucrose transporter of 617 aas and 12 TMSs, Sut1B. It is regulated by the protein CBF1 (NCBI acc # WJK44481.1) in the pineapple (Ananas comosus). This sucrose transporter AcSUT1B, regulated by AcCBF1, exhibits enhanced cold tolerance in transgenic Arabidopsis (Long et al. 2024).
  Example: Viruses Orthornavirae, Negarnaviricota Sucrose transporter, AcSUT1B, of Ananas comosus
  Substrates: sucrose
  Protein: WJK44481.1 - CBF1 - Ananas comosus - 1 TMS

2.A.2.5.1  Saturated and unsaturated oligogalacturonide transporter, TogT (transports di- to tetrasaccharide pectin degradation products which consist of D-galacuronate, sometimes with 4-deoxy-L-threo-5- hexosulose uronate at the reducing position) Bacteria TogT of Erwinia chrysanthemi 3937
  Protein: Q93KC2 - TogT - Erwinia chrysanthemi - 12 TMS - Membrane / Multi-pass membrane protein
  PMIDs: 11555292
  Pfam: PF07690

2.A.2.5.2  The putative rhamnogalacturonide porter, RhiT
  Example: RhiT of Erwinia carotovora subsp. atroseptica (Q6D188) [Enterobacteria]
  Protein: Q6D188 - Oligogalacturonide transporter - erwinia carotovora subsp. atroseptica - 12 TMS - Membrane / Multi-pass membrane protein
  PMIDs: 15263089
  Pfam: PF07690

2.A.2.6.1  Maltose/sucrose H+: symporter, Sut1 (maltose, Km = 6 μM; sucrose, Km = 36 μM) Yeast Sut1 of Schizosaccharomyces pombe
  Substrates: hydron, maltose, sucrose

2.A.2.6.2  The maltose/moltooligosaccharide transporter, MalI (541 aas) (Lohmiller et al., 2008). BacteriaMalI of Caulobacter crescentus (Q9A612)
  Substrates: maltooligosaccharide, maltose
  Protein: Q9A612 - Transporter, putative - Caulobacter crescentus (Caulobacter vibrioides) - 14 TMS - Secreted
  PMIDs: 11259647
  Pfam: PF07690

2.A.2.6.3  The putative maltose porter, MalT
  Example: MalT of Shewanella oneidensis (Q8EEC4) [Proteobacteria]
  Substrates: maltose
  Protein: Q8EEC4 - Transporter, putative - shewanella oneidensis - 13 TMS - Cell membrane / Multi-pass membrane protein
  PMIDs: 12368813
  Pfam: PF07690

2.A.2.7.1  The insect Bm-re (Bombyx mori red eye) protein; mutants lose ommochromes as well as pigmentation of eggs, eyes, and bodies. May function in pigment transport (Osanai-Futahashi et al., 2012).
  Example: Eukaryota Metazoa, Arthropoda Bm-re of Bombyx mori (I0IYT1)
  Substrates: biological pigment
  Protein: Bm-re (I0IYT1) - Bm-re protein - Bombyx mori (Silk moth) - 12 TMS

2.A.2.7.2  Bm-re homologue of Tribolium castaneum (Osanai-Futahashi et al., 2012).
  Example: Eukaryota Metazoa, Arthropoda Bm-re homologue of Tribolium castaneum (D6W6W0)
  Substrates: biological pigment
  Protein: D6W6W0 - Putative uncharacterized protein - Tribolium castaneum (Red flour beetle) - 12 TMS
  PMIDs: 18362917, 19820115

2.A.2.7.3  MFSD12, melanosome and lysosome cysteine transporter, of 480 aas and 12 TMSs. It is associated with skin pigmentation in humans, mice, dogs and horses (Crawford et al. 2017; Adhikari et al. 2019; Hédan et al. 2019; Tanaka et al. 2019). Its upregulated expression is observed in melanomas, and elevated MFSD12 levels promote cell proliferation by promoting cell cycle progression (Wei et al. 2019). MFSD12 interference inhibited tumor growth and lung metastasis in melanoma. It mediates the import of cysteine into melanosomes and lysosomes (Adelmann et al. 2020). MFSD12 is required to maintain normal levels of cystine - the oxidized dimer of cysteine - in melanosomes, and to produce cysteinyldopas, the precursors of pheomelanin synthesis made in melanosomes via cysteine oxidation. MFSD12 is necessary for the import of cysteine into melanosomes and, in non-pigmented cells, lysosomes. Loss of MFSD12 reduced the accumulation of cystine in lysosomes of fibroblasts from patients with cystinosis, a lysosomal-storage disease caused by inactivation of the lysosomal cystine exporter, cystinosin (TC# 2.A.43.1.1). Thus, MFSD12 is an essential component of the cysteine importer for melanosomes and lysosomes (Adelmann et al. 2020).
  Example: Eukaryota Metazoa, Chordata MFSD12 of Homo sapiens
  Substrates: cysteine
  Protein: MFSD12 (Q6NUT3) - Major facilitator superfamily domain-containing protein 12 - Homo sapiens (Human) - 12 TMS - Membrane / Multi-pass membrane protein